L-methionine biosynthesis via de novo pathway in Brucella suis biovar 1 (strain 1330)

Class: Amino-acid biosynthesis

Sub-pathway: O-acetyl-L-homoserine from L-homoserine
Step 1 of 1: Homoserine O-acetyltransferase, gene metAA (BRA0486), UniProt Q8FWG9, EC 2.3.1.31
  L-homoserine + acetyl-CoA = O-acetyl-L-homoserine + CoA [RHEA:13701]
  Location: Cytoplasm
  Evidence for the pathway: by sequence model
